An enzyme

## Reaction
  O-phospho-L-serine + thiosulfate = S-sulfo-L-cysteine + phosphate

## Reactions in KEGG
  O-Phospho-L-serine + Thiosulfate <=> S-Sulfo-L-cysteine + Orthophosphate (R12092)

## Substrates
  O-phospho-L-serine; thiosulfate

## Products
  S-sulfo-L-cysteine; phosphate

## Pathways
  Cysteine and methionine metabolism (map00270)
  Metabolic pathways (map01100)

The enzyme described above: S-sulfo-L-cysteine synthase (3-phospho-L-serine-dependent)
EC 2.8.5.1
Class: Transferases > Transferring sulfur-containing groups > Thiosulfotransferases
Systematic name: thiosulfate:3-phospho-L-serine thiosulfotransferase
Also called: cysK2 (gene name)

## Comment
  The enzyme, which has been characterized from the bacterium Mycobacterium tuberculosis, has no activity with O-acetyl-L-serine. Requires pyridoxal 5'-phosphate. cf. EC 2.5.1.144, S-sulfo-L-cysteine synthase (O-acetyl-L-serine-dependent).

## Orthologs
  S-sulfo-L-cysteine synthase (3-phospho-L-serine-dependent) (cysK2, K22847)

## History
  EC 2.8.5.1 created 2018

## References
  Steiner EM et al. CysK2 from Mycobacterium tuberculosis is an O-phospho-L-serine-dependent S-sulfocysteine synthase. J Bacteriol 196:3410-20 (2014) PMID:25022854
